Organism: Nitratidesulfovibrio vulgaris (strain DSM 19637 / Miyazaki F) (Desulfovibrio vulgaris)

Sub-pathway: D-glycero-alpha-D-manno-heptose 7-phosphate and D-glycero-beta-D-manno-heptose 7-phosphate from sedoheptulose 7-phosphate
Step 1 of 1: Phosphoheptose isomerase, gene gmhA (DvMF_0582), UniProt B8DKW0, EC 5.3.1.28
  2 D-sedoheptulose 7-phosphate = D-glycero-alpha-D-manno-heptose 7-phosphate + D-glycero-beta-D-manno-heptose 7-phosphate [RHEA:27489]
  Cofactors: Zn(2+)
  Location: Cytoplasm
  Function: Catalyzes the isomerization of sedoheptulose 7-phosphate in D-glycero-D-manno-heptose 7-phosphate.
  Evidence for the pathway: by sequence model

Pathway: D-glycero-D-manno-heptose 7-phosphate biosynthesis (carbohydrate biosynthesis) in Nitratidesulfovibrio vulgaris (strain DSM 19637 / Miyazaki F) (Desulfovibrio vulgaris).
